Curated chemical-gene interactions, Comparative Toxicogenomics Database
Organism: Homo sapiens

The compound analog results in increased expression of mRNA:
- ATM, ATR, BUB1, BUB1B, CCNE1, CDC14A, CDC45, CDC6, CHEK1, CHEK2, DBF4, DNAJA1, DNAJB1, E2F1, E2F2, E2F3, HSP90AA1, HSP90AA2P, HSP90AA4P, HSP90AA5P, HSP90AA6P, HSP90AB2P, HSP90AB6P, HSPA12B, HSPA6, HSPA7, HSPB9, HSPH1, MT1A, MT1B, MT1E, MT1F, MT1H, MT1X, MT3, MT4, PCNA, RBL1, RBL2, SKP2, TFDP1, TFDP2 (PMID 22831968)

The compound results in increased expression of mRNA:
- BUB1, BUB1B, CCNE1, CDC45, CDC6, CDC7, CDKN2A, DBF4, E2F4, E2F5, HSP90AA6P, HSPA7, KITLG, MCM4, MCM6, MT1E, MT1F, MT1H, MT1X, MT4, ORC6, PCNA, PTTG1, RBL1, RBL2, SMAD2, SMAD3 (PMID 22831968)
- CAT, GPX1, MT1B, SOD1 (PMID 19508889)
- FOS, MT2A (PMID 10362023)
- GPX7, TPO (PMID 27180073)
- HMOX1, HSPA1A (PMID 17244614)
- MT1A, SLC30A1 (PMID 19733233)
- SLC31A1, SP1 (PMID 24132751)
- CXCL8 (PMID 20491607)

The compound analog results in decreased expression of mRNA:
- CCNA2, CCNB1, DNAJC19, H1-3, H1-5, HSPA12A, IFT25, MCM3, PLK1, SMAD2, SMAD3, TP53 (PMID 22831968)

The compound analog affects the expression of mRNA:
- CDC25B, CDC25C, CDC7, CDK1, CDKN2C, PTTG1 (PMID 22831968)

The compound results in decreased expression of mRNA:
- CCNB1, H1-5 (PMID 22831968)
- GCLC, NFE2L2 (PMID 19733233)
- FOSB (PMID 27180073)

The compound results in increased phosphorylation of protein:
- MAPK1, MAPK3 (PMID 35963315)
- AURKB (PMID 28499611)

The compound results in increased activity of protein:
- HSF1 (PMID 16460681)
- MTF1 (PMID 19733233)
- NFE2L2 (PMID 23872425)

The compound results in increased expression of protein modified form:
- AURKA, AURKC (PMID 28499611)

Interactions in context:
- ABCC1 protein results in increased susceptibility to the compound (PMID 27376922)
- [ABCC1 protein results in increased susceptibility to the compound] which results in decreased export of calcein AM (PMID 27376922)
- CFL1 mRNA promotes the reaction [the compound results in increased expression of AURKA protein modified form] (PMID 28499611)
- CFL1 mRNA promotes the reaction [the compound results in increased phosphorylation of AURKB protein] (PMID 28499611)
- CFL1 mRNA promotes the reaction [the compound results in increased expression of AURKC protein modified form] (PMID 28499611)
- the compound promotes the reaction [HSF1 protein binds to HMOX1 promoter] (PMID 17244614)
- the compound promotes the reaction [HSF1 protein binds to HSPA1A enhancer] (PMID 16460681)
- the compound promotes the reaction [HSF1 protein binds to HSPA1A promoter] (PMID 17244614)
- MTF1 mutant form inhibits the reaction [the compound results in increased expression of MT1A mRNA] (PMID 19733233)
- MTF1 mutant form inhibits the reaction [the compound results in increased expression of SLC30A1 mRNA] (PMID 19733233)

Effects on cell and tissue processes:
- the compound affects actin filament polymerization, in Neutrophils (PMID 35963315)
- the compound results in increased apoptotic chromosome condensation, in Neutrophils (PMID 35963315)
- the compound results in increased apoptotic process, in T-Lymphocytes (PMID 27714827)
- Acetylcysteine inhibits the reaction [the compound results in decreased cell population proliferation], in Lymphocytes, Cell Line (PMID 27180073)
- the compound results in decreased cell population proliferation, in Lymphocytes, Cell Line (PMID 27180073)
- the compound results in decreased cell population proliferation, in T-Lymphocytes (PMID 27714827)
- the compound inhibits the reaction [Copper Sulfate promotes the reaction [Disulfiram results in increased negative regulation of cell population proliferation]], in Prostate, Cell Line, Tumor (PMID 25320179)
- the compound inhibits the reaction [Disulfiram results in increased negative regulation of cell population proliferation], in Prostate, Cell Line, Tumor (PMID 25320179)
- the compound results in increased negative regulation of mitochondrial membrane potential, in A549 Cells (PMID 32367270)
- CFL1 mRNA promotes the reaction [the compound results in increased positive regulation of actin filament depolymerization], in Lung, Cell Line, Tumor (PMID 28499611)
- the compound results in increased positive regulation of actin filament depolymerization, in Lung, Cell Line, Tumor (PMID 28499611)
- 2-(2-amino-3-methoxyphenyl)-4H-1-benzopyran-4-one affects the reaction [the compound results in increased positive regulation of apoptotic process], in Neutrophils (PMID 35963315)
- SB 203580 affects the reaction [the compound results in increased positive regulation of apoptotic process], in Neutrophils (PMID 35963315)
- the compound results in increased positive regulation of apoptotic process, in Neutrophils (PMID 35963315)
- the compound results in increased positive regulation of calcium ion import across plasma membrane, in A549 Cells, Cell Membrane (PMID 32367270)
- the compound results in increased positive regulation of cell death, in Osteoblasts, Cell Line, Tumor (PMID 27590928)
- the compound results in decreased positive regulation of cell population proliferation, in Mammary Glands, Human, MCF-7 Cells (PMID 29074358)
- the compound results in increased positive regulation of cytolysis, in A549 Cells (PMID 32367270)
- Heparin inhibits the reaction [the compound results in increased positive regulation of membrane depolarization], in A549 Cells, Cell Membrane (PMID 32367270)
- the compound results in increased positive regulation of membrane depolarization, in A549 Cells, Cell Membrane (PMID 32367270)
- 2-(2-(4-(4-nitrobenzyloxy)phenyl)ethyl)isothiourea methanesulfonate inhibits the reaction [the compound results in increased positive regulation of necrotic cell death], in A549 Cells (PMID 32367270)
- Calcium deficiency inhibits the reaction [the compound results in increased positive regulation of necrotic cell death], in A549 Cells (PMID 32367270)
- Gadolinium inhibits the reaction [the compound results in increased positive regulation of necrotic cell death], in A549 Cells (PMID 32367270)
- lanthanum chloride inhibits the reaction [the compound results in increased positive regulation of necrotic cell death], in A549 Cells (PMID 32367270)
- Ouabain inhibits the reaction [the compound results in increased positive regulation of necrotic cell death], in A549 Cells (PMID 32367270)
- the compound results in increased positive regulation of necrotic cell death, in A549 Cells (PMID 32367270)
- Sodium deficiency inhibits the reaction [the compound results in increased positive regulation of necrotic cell death], in A549 Cells (PMID 32367270)
- TRPM7 mRNA promotes the reaction [the compound results in increased positive regulation of necrotic cell death], in A549 Cells (PMID 32367270)
- the compound results in increased positive regulation of reactive oxygen species biosynthetic process, in A549 Cells (PMID 32367270)
- the compound results in increased positive regulation of sodium ion import across plasma membrane, in A549 Cells, Cell Membrane (PMID 32367270)
- 6-hydroxy-2,5,7,8-tetramethylchroman-2-carboxylic acid inhibits the reaction [the compound results in increased reactive oxygen species biosynthetic process], in Lymphocytes, Cell Line (PMID 27180073)
- Acetylcysteine inhibits the reaction [the compound results in increased reactive oxygen species biosynthetic process], in Lymphocytes, Cell Line (PMID 27180073)
- the compound results in increased reactive oxygen species biosynthetic process, in Lymphocytes, Cell Line (PMID 27180073)

Compound: Silver Nitrate (MeSH D012835)
